tgs4 (Probable diacyglycerol O-acyltransferase Tgs4, P9WKC3), Mycobacterium tuberculosis H37Rv
============================================================

Lipid metabolism enzyme curated in SwissLipids (SLP:000001149). Curated reactions: 1.

- di-(9Z)-octadecenoylglycerol + (9Z)-octadecenoyl-CoA => CoA + 1,2,3-tri-(9Z-octadecenoyl)-sn-glycerol [RHEA:45781]